MNXR167348: reaction in the MetaNetX namespace

Reaction: (9Z)-octadecenoyl-CoA + 1-tetradecanoyl-sn-glycero-3-phospho-(1'-sn-glycerol) = CoA + 1-tetradecanoyl-2-(9Z-octadecenoyl)-sn-glycero-3-phospho-(1'-sn-glycerol)
Mass and charge balanced.
Compounds:
- (9Z)-octadecenoyl-CoA (MNXM1364155; chebi:57387), C39H64N7O17P3S, charge -4, SMILES CCCCCCCC/C=C\CCCCCCCC(=O)SCCNC(=O)CCNC(=O)[C@H](O)C(C)(C)COP(=O)([O-])OP(=O)([O-])OC[C@H]1O[C@@H](N2C=NC3=C2N=CN=C3N)[C@H](O)[C@@H]1OP(=O)([O-])[O-]
- 1-tetradecanoyl-sn-glycero-3-phospho-(1'-sn-glycerol) (MNXM1371574; chebi:72826), C20H40O9P, charge -1, SMILES CCCCCCCCCCCCCC(=O)OC[C@@H](O)COP(=O)([O-])OC[C@@H](O)CO
- CoA (MNXM727276; chebi:57287), C21H32N7O16P3S, charge -4, SMILES CC(C)(COP(=O)([O-])OP(=O)([O-])OC[C@H]1O[C@@H](N2C=NC3=C2N=CN=C3N)[C@H](O)[C@@H]1OP(=O)([O-])[O-])[C@@H](O)C(=O)NCCC(=O)NCCS
- 1-tetradecanoyl-2-(9Z-octadecenoyl)-sn-glycero-3-phospho-(1'-sn-glycerol) (MNXM73534; chebi:75161), C38H72O10P, charge -1, SMILES CCCCCCCC/C=C\CCCCCCCC(=O)O[C@H](COC(=O)CCCCCCCCCCCCC)COP(=O)([O-])OC[C@@H](O)CO

The same reaction in each source database:
- Rhea 37643: 1-tetradecanoyl-sn-glycero-3-phospho-(1'-sn-glycerol) + (9Z)-octadecenoyl-CoA = 1-tetradecanoyl-2-(9Z-octadecenoyl)-sn-glycero-3-phospho-(1'-sn-glycerol) + CoA
